tetrahydrobiopterin biosynthesis II

Organism: Homo sapiens
Source: HumanCyc (Pathway Commons 12) PWY-5664

General Background tetrahydrobiopterin is a cofactor of several enzymes, including the aromatic amino acid hydroxylases cplx-7488, cplx66-161, and cplx-7067 (which are essential for the formation of the neurotransmitters dopamine, noradrenaline, adrenaline and serotonin - see catecholamine biosynthesis), all three nitric-oxide synthases (NOS) cplx-6585, cplx-6581, and cplx-6582 (see citrulline-nitric oxide cycle), and the enzyme cplx-7489. In addition, tetrahydrobiopterin has been proposed to be involved in promotion of neurotransmitter release in the brain (PMID 1680529) and regulation of human melanogenesis (PMID 8128228). Deffciency causes severe neurological disorders characterized by hyperphenylalaninaemia and monoamine neurotransmitter deffciency, and is also implicated in Parkinson's disease, Alzheimer's disease and depression ( (PMID 11592814, 10727395). tetrahydrobiopterin is present in probably every cell or tissue (PMID 10727395). About This Pathway While most of the tetrahydrobiopterin in mammalian cells is probably formed as described in the pathway tetrahydrobiopterin biosynthesis I, a study performed with rat brains has shown that when the activity of the enzyme cplx-7490 is limiting, a second pathway can lead to tetrahydrobiopterin production (PMID 2656673). In this route, 6-pyruvoyl-5678-tetrahydropterin is converted by the enzyme monomer-13405 to 6-lactoyl-5678-tetrahydropterin, which is then converted to tetrahydrobiopterin by cplx-7490.
PMID: 2656673

Steps in order:

Step 1: GTP + H2O → formate + 7,8-dihydroneopterin triphosphate + H+
Maximal activity for the recombinant enzyme was measured at 292 nmol/min/mg protein by formation of dihydroneopterin (PMID 8068008). The enzyme uses GTP as a sole substrate (PMID 2500984).
H2O + GTP => H+ + formate + 7,8-dihydroneopterin triphosphate
Compartment: cytosol
Catalyst: GTP cyclohydrolase I | GTP cyclohydrolase I (GCH1) (EC 3.5.4.16)
Where:
  GTP cyclohydrolase I = complex of 8 GTP cyclohydrolase I (GCH1)
PMID: 2500984, 8068008
Next: step 2

Step 2: 7,8-dihydroneopterin triphosphate → PPPi + 6-pyruvoyl tetrahydropterin + H+
Vmax of the purified recombinant protein was 0.84 μmol/min/mg protein (PMID 8216273). Activity of the native purified enzyme was 8-fold lower.
7,8-dihydroneopterin triphosphate => 6-pyruvoyl tetrahydropterin + PPPi + H+
Compartment: cytosol
Catalyst: PTPS (PTS) | PTPS; activated by Zn2+; activated by Mg2+ (EC 4.2.3.12)
Where:
  6-pyruvoyl tetrahydropterin = dyspropterin
  PTPS = complex of 6 PTPS (PTS)
PMID: 8307017, 8216273, 3536512
Next: step 3

Step 3: 6-pyruvoyl tetrahydropterin + NADPH + H+ → 6-lactoyl-5,6,7,8-tetrahydropterin + NADP+
NADPH + 6-pyruvoyl tetrahydropterin + H+ => NADP+ + 6-lactoyl-5,6,7,8-tetrahydropterin
Compartment: cytosol
EC 1.1.1.220
Next: step 4

Step 4: 6-lactoyl-5,6,7,8-tetrahydropterin + NADPH + H+ → L-erythro-5,6,7,8-tetrahydrobiopterin + NADP+
NADPH + 6-lactoyl-5,6,7,8-tetrahydropterin + H+ => L-erythro-5,6,7,8-tetrahydrobiopterin + NADP+
Compartment: cytosol
Catalyst: SPR | SIMILAR TO SEPIAPTERIN REDUCTASE (HS17171-MONOMER)
Where:
  SPR (as a complex) = complex of 2 SPR
PMID: 8304110

Participating genes (4): GCH1, HS17171-MONOMER, PTS, SPR